Candidate Homo sapiens genes, from OCR of the figure and alias matching: STAT3, PTPN6, JAK2

Caption: Janus kinase 2/signal transducer and activator of transcription 3 pathway and inhibitory role of SH2-containing protein tyrosine phosphatase 1. JAK2: Janus kinase 2; STAT3: Signal transducer and activator of transcription 3; SHP1: SH2-containing protein tyrosine phosphatase 1.
Paper: Recent updates of precision therapy for gastric cancer: Towards optimal tailored management. Moon Kyung Joo, et al. World J Gastroenterol. 2016 May 21;22(19):4638-4650. PMC4870071, F2
Pathway figure: Janus kinase 2/signal transducer and activator of transcription 3 pathway and inhibitory role of SH2-containing protein tyrosine phosphatase 1
